9-deoxy-delta-9-prostaglandin D2
Danio rerio, Comparative Toxicogenomics Database, MeSH C037112

9-deoxy-delta-9-prostaglandin D2 results in increased expression of protein:
- pparab, pparg (PMID 15964169)

Effects on cell and tissue processes:
- [[Cadmium co-treated with [Polypropylenes results in increased abundance of Microplastics]] affects metabolic process] which results in increased abundance of 9-deoxy-delta-9-prostaglandin D2, in Intestines (PMID 39288879)
- [[Polyvinyl Chloride results in increased abundance of Microplastics] which affects metabolic process] which results in increased abundance of 9-deoxy-delta-9-prostaglandin D2, in Intestines (PMID 39288879)
